Reaction: Phenyl butyrate + NADP(+) + H2O = butyrophenone + H(+) + O2 + NADPH
Mass and charge balanced.
Compounds:
- Phenyl butyrate (MNXM129236; chebi:180407), C10H12O2, charge 0, SMILES CCCC(=O)OC1=CC=CC=C1
- NADP(+) (MNXM5; chebi:58349), C21H25N7O17P3, charge -3, SMILES NC(=O)C1=CC=C[N+]([C@@H]2O[C@H](COP(=O)([O-])OP(=O)([O-])OC[C@H]3O[C@@H](N4C=NC5=C4N=CN=C5N)[C@H](OP(=O)([O-])[O-])[C@@H]3O)[C@@H](O)[C@H]2O)=C1
- H2O (WATER; mnx:WATER), H2O, charge 0, SMILES [H]O[H]
- butyrophenone (MNXM167351; metacycM:CPD-23535), C10H12O, charge 0, SMILES CCCC(=O)C1=CC=CC=C1
- H(+) (MNXM1; mnx:PROTON), H, charge 1, SMILES [H+]
- O2 (MNXM735438; chebi:15379), O2, charge 0, SMILES O=O
- NADPH (MNXM738702; chebi:57783), C21H26N7O17P3, charge -4, SMILES NC(=O)C1=CN([C@@H]2O[C@H](COP(=O)([O-])OP(=O)([O-])OC[C@H]3O[C@@H](N4C=NC5=C4N=CN=C5N)[C@H](OP(=O)([O-])[O-])[C@@H]3O)[C@@H](O)[C@H]2O)C=CC1

The same reaction in each source database:
- SABIO-RK: H+ + NADPH + O2 + Butyrophenone = H2O + NADP+ + Phenyl butyrate

Names: 4-hydroxyacetophenone monooxygenase
EC numbers: 1.14.13.84 (4-hydroxyacetophenone monooxygenase)
Source identifiers: SABIO-RK 12208
MetaNetX MNXR131158
